Pathway: peptidyl-diphthamide biosynthesis
Organism: Pyrobaculum aerophilum (strain ATCC 51768 / DSM 7523 / JCM 9630 / CIP 104966 / NBRC 100827 / IM2)

Class: Protein modification

Member: Diphthine synthase, gene dphB (PAE1139), UniProt Q8ZXR9, EC 2.1.1.98
  2-[(3S)-amino-3-carboxypropyl]-L-histidyl-[translation elongation factor 2] + 3 S-adenosyl-L-methionine = diphthine-[translation elongation factor 2] + 3 S-adenosyl-L-homocysteine + 3 H(+) [RHEA:36415]
  Function: S-adenosyl-L-methionine-dependent methyltransferase that catalyzes the trimethylation of the amino group of the modified target histidine residue in translation elongation factor 2 (EF-2), to form an intermediate called diphthine. The three successive methylation reactions represent the second step of diphthamide biosynthesis.
  Evidence for the pathway: by sequence model
